calsyntenin 3
KEGG ortholog K22661
Symbol: CLSTN3

## Functional classification
- KEGG Orthology (KO) > Brite Hierarchies > Protein families: signaling and cellular processes > Cell adhesion molecules
- Cell adhesion molecules > Cadherins > Cadherin related

## Genes in model organisms
- Homo sapiens (human): CLSTN3
- Mus musculus (house mouse): Clstn3
- Rattus norvegicus (rat): Clstn3
- Danio rerio (zebrafish): clstn3

## References
- Hintsch G et al. The calsyntenins--a family of postsynaptic membrane proteins with distinct neuronal expression patterns. Mol Cell Neurosci 21:393-409 (2002) doi:10.1006/mcne.2002.1181
